Organism: Homo sapiens

## Function
Type I collagen is a member of group I collagen (fibrillar forming collagen)

## Reactions catalysed
Coagulation factor XII => Coagulation factor XIIa + Kininogen-1

Enzyme or complex: Collagen alpha-1(I) chain (COL1A1, UniProt P02452)